Reaction: Gibberellin A20 (MNXM1364182) + 2 CO2 (MNXM13) + succinate (MNXM25) = 2-oxoglutarate (MNXM1368744) + gibberellin A19 (MNXM732858) + O2 (MNXM735438)
Not balanced or not checked.
Compounds:
- Gibberellin A20 (MNXM1364182; keggC:C02035), C19H24O5, charge 0, SMILES C=C1C[C@]23C[C@@]1(O)CC[C@H]2[C@@]12CCC[C@](C)(C(=O)O1)[C@H]2[C@@H]3C(=O)O
- CO2 (MNXM13; chebi:16526), CO2, charge 0, SMILES O=C=O
- succinate (MNXM25; chebi:30031), C4H4O4, charge -2, SMILES O=C([O-])CCC(=O)[O-]
- 2-oxoglutarate (MNXM1368744; chebi:16810), C5H4O5, charge -2, SMILES O=C([O-])CCC(=O)C(=O)[O-]
- gibberellin A19 (MNXM732858; chebi:58587), C20H24O6, charge -2, SMILES C=C1C[C@]23C[C@@]1(O)CC[C@H]2[C@]1(C=O)CCC[C@@](C)(C(=O)[O-])[C@H]1[C@@H]3C(=O)[O-]
- O2 (MNXM735438; chebi:15379), O2, charge 0, SMILES O=O

The same reaction in each source database:
- MetaCyc: gibberellin A19 + dioxygen + 2-oxoglutarate => H+ + gibberellin A20 + 2 CO2 + succinate
- ModelSEED: O2 + 2-Oxoglutarate + Gibberellin 19 = 2 CO2 + Succinate + H+ + Gibberellin 20

Names: RXN1F-169.c
EC numbers: 1.14.11; 1.14.11.-
Source identifiers: MetaCyc RXN1F-169, ModelSEED rxn26513
MetaNetX MNXR123445
